SAV1: pathway-derived functional interactions
Reactome functional interaction network. Organism: Homo sapiens.

- SAV1 acts on [catalysis] LATS1, LATS2, MOB1A, MOB1B.
- SAV1 is acted on by [catalysis] CASP3.
- SAV1 is functionally linked, without direction, to [same complex] STK3, STK4.